ROT1 (SGD:S000004813)
GO-CAM causal activity model. Organism: Saccharomyces cerevisiae S288C.

Annotated activities:
- ROT1 acts in budding cell apical bud growth [genetic interaction, mutant phenotype: PMID 17606994]
- ROT1 acts in fungal-type cell wall biogenesis [mutant phenotype: PMID 9545237]
- ROT1 acts in protein folding [genetic interaction: PMID 16874095]
- ROT1 acts in 'de novo' protein folding [mutant phenotype, physical interaction: PMID 18508919]
- ROT1 acts in protein N-linked glycosylation [genetic interaction, physical interaction: PMID 22492205]
- ROT1 acts in establishment or maintenance of actin cytoskeleton polarity [mutant phenotype: PMID 17606994]
- ROT1 acts in protein O-linked glycosylation via mannose [genetic interaction: PMID 22492205]
- ROT1 acts in protein folding in endoplasmic reticulum [genetic interaction: PMID 16874095]
- ROT1 has protein folding chaperone [physical interaction: PMID 18508919]
Other statements:
- ROT1 (located in endoplasmic reticulum membrane) [direct assay: PMID 16567426]
- ROT1 (located in endoplasmic reticulum) [high throughput direct assay: PMID 14562095]
- ROT1 (located in endoplasmic reticulum) [high throughput direct assay: PMID 26928762]